Data on one enzyme class from the literature (BRENDA) (part 20 of 23)
Reaction: hydrolysis of terminal non-reducing N-acetyl-D-hexosamine residues in N-acetyl-beta-D-hexosaminides

Temperature range:
- 10-70 °C; Acremonium persicinum [Eriquez 1979]
- 10-70 °C (10°C: about 50% of maximal activity, 70°C: about 45% of maximal activity); Aeromonas sp. [Lien 2007]
- 20-50 °C (more than 50% activity between 20 and 50°C); Palaemon carinicauda [Sun 2018]
- 20-55 °C (activity range, profile overview); Lactococcus lactis [Nguyen 2012]
- 30-60 °C (30°C: about 50% of maximal activity, 60°C: about 90% of maximal activity, 80°C: about 30% of maximal activity, hydrolysis of p-nitrophenyl-beta-D-N-acetylglucosaminide); Rhinella arenarum [Martinez 2000]
- 30-60 °C (30°C: about 55% of maximal activity, 50-60°C: maximal activity, 70°C: less than 10% of maximal activity); Trichoderma harzianum [Lisboa De Marco 2004]
- 35-45 °C (35°C: about 50% of maximal activity, 45°C: about 80% of maximal activity); Stachybotrys elegans [Taylor 2002]
- 35-60 °C (35°C: about 40% of maximal activity, 60°C: about 50% of maximal activity, activity with p-nitrophenyl-N-acetyl-beta-D-glucosaminide); Oryza sativa [Jin 2002]
- 37-70 °C (37°C: about 60% of maximal activity, 70°C: about 25% of maximal activity); Palythoa caribaeorum [Souza 2008]
- 4-70 °C (in citrate phosphate buffer with p-nitrophenyl-N-acetyl-beta-D-glucosamine as substrate); Trichinella spiralis [Bruce 2006]
- 40 °C (at pH 4.5); Mizuhopecten yessoensis [Sakai 1993]
- 40-60 °C (40°C: about 55% of maximal activity, 60°C: about 90% of maximal activity, 70°C: no activity, activity with p-nitrophenyl-N-acetyl-beta-D-galactosaminide); Oryza sativa [Jin 2002]
- 40-60 °C (the recombinant enzyme shows more than 80% activity between 40 and 60°C. The wild type enzyme shows about 65% activity at 45°C, 90% activity at 50°C, 100% activity at 55°C and less than 60% activity at 60°C); Aspergillus versicolor [Bojarova 2019]
- 40-70 °C (about 50% activity at 40°C, about 90% activity at 50°C, 100% at 60°C, about 90% activity at 70°C, less than 20% activity at 80°C); Stackebrandtia nassauensis [Wang 2019]
- 45-65 °C (the enzyme maintains over 60% relative activity from 45 to 65°C); Bacillus subtilis [Jiang 2019]
- 50 °C (rapid decrease in activity above); Penicillium oxalicum [Ryslava 2011]
- 50 °C (significant decrease in activity above); Carica papaya [Chen 2011]
- 50-95 °C (activity profile, over 65% of maximal activity at 95°C, overview); Thermotoga neapolitana, Thermotoga maritima MSB8 [Choi 2009]
- 60-65 °C (more than 80% of the maximum activity at 60-65°C); Streptomyces alfalfae [Lv 2019]

pI:
- 4.63; Bos taurus [Gao 2001]
- 4.7 (IEF electrophoresis); Ostrinia furnacalis [Yang 2008]
- 4.8 (calculated from amino acid sequence); Palaemon carinicauda [Sun 2018]
- 5.2; Tribolium castaneum [Hogenkamp 2008]
- 5.5; Tribolium castaneum [Hogenkamp 2008]
- 5.5 (isoelectric focusing); Carica papaya [Chen 2011]
- 5.6; Tribolium castaneum [Hogenkamp 2008]
- 6 (chromatofocusing); Zea mays [Oikawa 2003]
- 6.6; Tribolium castaneum [Hogenkamp 2008]
- 7.9 (calculated from amino acid sequence); Streptomyces alfalfae [Lv 2019]

pH stability:
- 1.5 (activity is lost below); Trametes cinnabarina [Ohtakara 1981]
- 10 (rapidly inactivated above, at room temperature); Brassica oleracea [Chang 1998]
- 2 (complete inactivation after 30 min at 25°C); Sclerotinia fructigena [Reyes 1973]
- 2-4 (relatively stable, retains 85% of activity after 45 hours at 5°C); Trametes cinnabarina [Ohtakara 1981]
- 2.5-10 (not less than 80% of activity remains, at 5°C for 1 h); Trichoderma harzianum [Koga 1991]
- 3 (40% inactivation after 30 min at 25°C); Sclerotinia fructigena [Reyes 1973]
- 3-10 (1 h, 40°C, enzyme retains almost 80% of its activity at pH 3.0 and at pH 10.0); Aeromonas sp. [Lien 2007]
- 3-10 (stable pH-range, Chi-I); Salinivibrio costicola [Aunpad 2007]
- 3-10 (stable pH-ranhe, Chi-II); Salinivibrio costicola [Aunpad 2007]
- 3-9 (not less than 80% of activity remains, at 37°C for 1 h); Trichoderma harzianum [Koga 1991]
- 3-9 (stable for 4 hr at room temperature); Brassica oleracea [Chang 1998]
- 3.3 (50% of activity are lost); Helicella ericetorum [Calvo 1978]
- 3.5 (half-maximal activity); Streptomyces sp. [Trimble 1982]
- 3.5-5.5 (stable); Mizuhopecten yessoensis [Sakai 1993]
- 3.8-4.6 (at 37°C stable for 2 hours); Helicella ericetorum [Calvo 1978]
- 4 (half-maximal activity); Hordeum vulgare [Mitchell 1976]
- 4 (unstable at pH 4.0, i.e. the enzyme' pH optimum); Styela plicata [Shigeta 1982]
- 4-10 (stable, at 37°C); Bipolaris sorokiniana [Geimba 1998]
- 4-11 (stable); Penaeus japonicus, Sclerotinia fructigena [Koga 1996, Reyes 1973]
- 4-4.5 (37°C, 1 h, activity with p-nitrophenyl-N-acetyl-beta-D-glalactosaminide is stable at); Oryza sativa [Jin 2002]
- 4-7.5 (stable); Halocynthia roretzi [Uda 1983]
- 4-7.5 (stable for 2 hr at 37°C); Sus scrofa [Garcia-Alonso 1990]
- 4-8 (stable at 30°C for 30 min); Streptomyces sp. [Iwamoto 1987]
- 4.5 (at 37°C, stable for 15 min); Bos taurus [Verpoorte 1972]
- 4.5-10 (the enzyme keeps over 80% activity after pre-incubation at 4°C for 12 h from pH 4.5-10.0); Bacillus subtilis [Jiang 2019]
- 4.5-6.5 (stable, exochitinase); Aspergillus sp. [Rattanakit 2007]
- 4.5-7 (at 4°C for 24 hours and at 37°C for 60 min); Rhipicephalus microplus [Del Pino 1999]
- 4.5-8.5 (the enzyme retains stable at pH 4.5-8.5, with more than 80 % of activity after 1 h-incubation); Streptomyces alfalfae [Lv 2019]
- 5-5.5 (37°C, 1 h, activity with p-nitrophenyl-N-acetyl-beta-D-glucosaminide is stable at); Oryza sativa [Jin 2002]
- 5-6 (stable); Styela plicata [Shigeta 1982]
- 5-8.5 (alimentary canal enzyme, stable); Bombyx mori [Koga 1987]
- 5-9 (Ex 2, stable); Bombyx mori [Koga 1987]
- 5.5-8 (purified enzyme, 37°C, 30 min: over 80% activity remaining, 24 h: 40% activity remaining at pH 5.5, over 80% at pH 6.0-7.0, 30% at pH 8.0, unstable below pH 5.5, residual activity after 30 min incubation at pH 4.0-5.0 is below 20%); Lactococcus lactis [Nguyen 2012]
- 5.5-8.5 (stable); Bombyx mori [Koga 1986]
- 6-7 (activity is reduced by 23%); Limulus polyphemus [Jain 1977]
- 6-8 (Ex 1, stable); Bombyx mori [Koga 1987]
- 6-8 (the enzyme is stable from pH 6.0 to 8.0 at 40°C for 60 min); Bacillus sp. CH11 [Kurakake 2018]
- 6-9.5 (inactivation above pH 9.5); Cellulomonas fimi [Mayer 2006]
- 6.2 (80% of activity); Phycomyces blakesleeanus [Cohen 1986]
- 6.3 (50% of activity are lost); Helicella ericetorum [Calvo 1978]
- 6.5 (stable); Geobacillus stearothermophilus [Sakai 1994]
- 6.5-8 (fairly stable); Citrullus lanatus [Nakagawa 1988]
- 6.8-8.4; Cellulomonas fimi [Mayer 2006]
- 7 (inactive); Halocynthia roretzi [Uda 1983]
- 7 (loss of 25% of acivity if pH is raised to 8.0); Pisum sativum [Harley 1987]
- 7 (stable around pH 7.0); Tremella fuciformis, Turbatrix aceti [Sone 1978, Bedi 1984]
- 7 (stable for 30 min); Ostrinia furnacalis [Yang 2008]
- 7-9 (stable within this range); Penicillium oxalicum [Yamamoto 1985]
- 7.5 (no activity, substrate: (N-acetyl-D-glucosamine)2); Vibrio furnissii [Keyhani 1996]
- 8-8.3 (50-60% of activity with (N-acetyl-D-glucosamine)3-6 as substrate, no activity with (N-acetyl-D-glucosamine)2 as substrate); Vibrio furnissii [Keyhani 1996]
- 8.5 (most stable at this pH, stability rapidly decreasing above or below); Bacillus sp. (in: Bacteria) [Berkeley 1973]
- 8.5-9 (inactivation at high pH like 8.5-9.0); Armadillo officinalis [Wheeler 1982]
- 9 (50% of activity, substrate: p-nitrophenyl-beta-2-acetamido-2-deoxy-D-glucopyranoside); Vibrio furnissii [Keyhani 1996]

Thermal stability:
- pH from 3.0-8.0, stable for 24 h; Streptomyces sp. [Trimble 1982]
- 20 °C (stable for at least 24 h at room temperature); Vibrio furnissii [Keyhani 1996]
- 20 °C (stable for at least 48 h at room temperature, wild type and mutant enzymes); Streptomyces sp. [Mark 1998]
- 20-40 °C (1 h, activity with p-nitrophenyl-N-acetyl-beta-D-glucosaminide and p-nitrophenyl-N-acetyl-beta-D-galactosaminide is stable at); Oryza sativa [Jin 2002]
- 25 °C (pH from 3.0-8.0, stable for 24 h); Streptomyces sp. [Trimble 1982]
- 28 °C (stable); Bipolaris sorokiniana [Geimba 1998]
- 30 °C (below: completely stable for 30 min); Trichoderma harzianum [Koga 1991]
- 30 °C (rather stable at pH 5.0-7.0); Cupiennius salei [Mommsen 1980]
- 30 °C (stable below for 15 min at pH 7.0); Brassica oleracea [Chang 1998]
- 30 °C (stable below, for 10 min); Bombyx mori [Koga 1986]
- 30-45 °C (stable for 40 min); Carica papaya [Chen 2011]
- 35-60 °C (for 15 min at pH 7.0, gradual inactivation); Brassica oleracea [Chang 1998]
- 37 °C (25% inactivation after 30 min); Bipolaris sorokiniana [Geimba 1998]
- 37 °C (30 min, about 30% loss of activity. About 40% loss of acticity after 12 h); Trichoderma harzianum [Lisboa De Marco 2004]
- 37 °C (assay at); Homo sapiens, Bacteroides thetaiotaomicron [Scaffidi 2007]
- 37 °C (at its optimum pH both hexosaminidase activities of each of the 4 forms remain stable over 5 hours); Trigonella foenum-graecum [Bouquelet 1978]
- 37 °C (at pH 3.0, form P: loss of 3% of activity after 30 min, form A: loss of 22% of activity after 30 min); Homo sapiens [Stirling 1972]
- 37 °C (at pH 4.5, stable for 15 min); Bos taurus [Verpoorte 1972]
- 37 °C (crude enzyme, relatively stable); Sclerotinia fructigena [Reyes 1973]
- 37 °C (in presence of 1% bovine serum albumin and 0.1% sodium azide at pH 4.5 stable for at least 72 h); Bos taurus [Sarber 1978]
- 37 °C (purified enzyme, pH 6.0, half-life is 53 h); Lactococcus lactis [Nguyen 2012]
- 37 °C (stable for 60 min at pH 3.5-5.5); Mizuhopecten yessoensis [Sakai 1993]
- 37 °C (stable for 60 min at pH 4.5); Bos taurus [Khar 1977]
- 37 °C (stable for at least 24 h); Vibrio furnissii [Keyhani 1996]
- 37 °C (stable up to 24 h); Homo sapiens [Den Tandt 1991]
- 37-42 °C (isoform Am2301 retains more than 90% activity after 96 h of incubation at 37°C, and for 12 h incubation at 42°C. The activity of isoform Am2446 decreases already 90% within 2 h of incubation at 37°C); Akkermansia muciniphila [Wang 2018]
- 37-60 °C (the enzyme is stable for at least 24 h at 37°C and 50°C. Preincubation of the enzyme at 60°C leads to its complete inactivation within 1 h); Stackebrandtia nassauensis [Wang 2019]
- 4-42 °C (stable for 15 min, at pH 7.5); Vibrio furnissii [Keyhani 1996]
- 40 °C (1 h, pH 6-8, stable); Serratia marcescens [Kurakake 2003]
- 40 °C (alimentary canal enzyme, stable below); Bombyx mori [Koga 1987]
- 40 °C (stable for 30 min); Halocynthia roretzi, Ostrinia furnacalis [Uda 1983, Yang 2008]
- 40 °C (the enzyme activity is stable at temperatures of up to 40°C at pH 7.0 for 30 min); Bacillus sp. CH11 [Kurakake 2018]
- 42 °C (1 h, stable); Capsicum annuum [Ghosh 2011]
- 45 °C (below 45°C stable for 10 min at pH 2.8); Trametes cinnabarina [Ohtakara 1981]
- 45 °C (low molecular weight form EII, stable for 10 min); Mucor fragilis [Yamamoto 1986]
- 45 °C (stable for 10 min); Penicillium oxalicum [Yamamoto 1985]
- 45-50 °C (the enzyme is thermo-stable up to 45°C, retaining 85.3% activity even at 50°C); Streptomyces alfalfae [Lv 2019]
- 48 °C (Ex 1, stable below); Bombyx mori [Koga 1987]
- 5 °C (stable at this temperature between pH 2.0-4.0); Trametes cinnabarina [Ohtakara 1988]
- 50 °C (50% inactivation after 10 min); Sclerotinia fructigena [Reyes 1973]
- 50 °C (95% of activity is destroyed after 2 hours); Homo sapiens [Dawson 1973]
- 50 °C (N-glucosaminidase: complete loss of activity after 30 min with or without addition of bovine serum albumin, N-galactosaminidase: loss of 20% of activity after 30 min with bovine serum albumin); Rattus norvegicus [Izumi 1983]
- 50 °C (about 50% loss of activity after 1 h. About 85% loss of activity after 12 h); Trichoderma harzianum [Lisboa De Marco 2004]
- 50 °C (at pH 5.0, form P: almost stable for 40 min, form A: loss of 70% of activity during 40 min); Homo sapiens [Stirling 1972]
- 50 °C (both hexosaminidase activities of form I decrease rapidly, forms II, III and IV show biphasic denaturation curves); Trigonella foenum-graecum [Bouquelet 1978]
- 50 °C (half-life: 225 min); Trichomonas vaginalis [Sanon 2001]
- 50 °C (loses 30% of activity after 30 min); Halocynthia roretzi [Uda 1983]
- 50 °C (mucosal enzymes, relatively slow inactivation, tumor B-form shows greater stability than mucosal B-form); Rattus norvegicus [Mian 1979]
- 50 °C (pH 5, 30 min, relatively stable below); Serratia marcescens [Kurakake 2003]
- 50 °C (purified brain enzyme, for 50 min, loses about 70% of activity); Homo sapiens [Potier 1979]
- 50 °C (purified enzyme, pH 6.0, 30 min, inactivation); Lactococcus lactis [Nguyen 2012]
- 50 °C (rapid inactivation, retarded by acidification); Homo sapiens [Den Tandt 1991]
- 50 °C (stable for 100 min); Helicella ericetorum [Calvo 1978]
- 50 °C (the enzyme is relatively unstable at 50°C (within 1 h its activity declines to ca 6%)); Aspergillus versicolor [Bojarova 2019]
- 50 °C (unstable above); Trametes cinnabarina [Ohtakara 1988]
- 50-52 °C (Hex A is labile, Hex B is stable, at lower sample concentrations Hex B is less stable at 52°C); Homo sapiens [Prence 1996]
- 52 °C (for 120 min, 90-95% of activity remains); Homo sapiens [Kinoshita 1988]
- 52 °C (only Hex A and not Hex B is deactivated); Homo sapiens [Prence 1993]
- 55 °C (40 min, over 70% of the initial activity is retained, half-life: 77 min); Trichomonas vaginalis [Sanon 2001]
- 55 °C (60% inactivation after 30 min, complete inactivation after 120 min); Bipolaris sorokiniana [Geimba 1998]
- 55 °C (PI: complete inactivation after 20 min, PII: after 1 h 30% of activity remain); Sus scrofa [Devery 1984]
- 55 °C (major peak: half-life of 17 min at pH 5.0, minor peak: half-life of more than 100 min at pH 5.0); Dictyostelium discoideum [Dimond 1974]
- 55 °C (mucosal enzymes, rapid and almost complete inactivation after 5 min); Rattus norvegicus [Mian 1979]
- 55 °C (purified enzyme loses 85% of activity after 20 min); Oryctolagus cuniculus [Farooqui 1980]
- 55 °C (stable below); Penaeus japonicus [Koga 1996]
- 55-60 °C (the enzyme keeps over 80% activity after pre-incubation at 55°C for 1 h and 60% residual activity after 10 min pre-incubation at 60°C); Bacillus subtilis [Jiang 2019]
- 56 °C (at pH 4.5, loss of 30% of activity after 6 min); Ovis aries [Woollen 1961]
- 57 °C (15 min, 28% loss of activity, isoenzyme I); Solanum lycopersicum [Jagadeesh 2006]
- 57 °C (15 min, isoenzyme II is stable, isoenzyme I loses 30% of the initial activity); Capsicum annuum [Jagadeesh 2002]
- 57 °C (15 min, no loss of activity, isoenzyme II); Solanum lycopersicum [Jagadeesh 2006]
- 57.5 °C (low molecular weight form EII, 50% of activity remains after 10 min); Mucor fragilis [Yamamoto 1986]
- 58 °C (alimentary canal enzyme, 50% of activity remains); Bombyx mori [Koga 1987]
- 60 °C (complete inactivation after 10 min); Sclerotinia fructigena [Reyes 1973]
- 60 °C (complete inactivation of all 4 forms after 20 min); Trigonella foenum-graecum [Bouquelet 1978]
- 60 °C (complete loss of activity after 30 min); Trichoderma harzianum [Lisboa De Marco 2004]
- 60 °C (complete loss of activity after 40 min, biphasic denaturation curve); Phycomyces blakesleeanus [Cohen 1986]
- 60 °C (loses almost all activity after 5 min); Halocynthia roretzi [Uda 1983]
- 60 °C (mucosal enzymes, rapid and almost complete inactivation after 5 min); Rattus norvegicus [Mian 1979]
- 60 °C (pH 5.5, 1 h, stable below); Aeromonas sp. [Lien 2007]
- 60 °C (pH 5.5, 10 min, exochitinase, no loss of activity); Aspergillus sp. [Rattanakit 2007]
- 60 °C (rapid inactivation above); Carica papaya [Chen 2011]
- 60 °C (stable for 10 min); Geobacillus stearothermophilus [Sakai 1994]
- 60 °C (stable for 60 min at pH 4.7); Rhipicephalus microplus [Del Pino 1999]
- 60 °C (temperatures above quickly inactivate the enzyme); Acremonium persicinum [Eriquez 1979]
- 62 °C (Ex 1, 50% of activity remains); Bombyx mori [Koga 1987]
- 65 °C (10 min, complete inactivation, half-life: below 3 min); Trichomonas vaginalis [Sanon 2001]
- 65 °C (complete inactivation within 10 min); Penicillium oxalicum [Yamamoto 1985]
- 65 °C (complete loss of activity after 15 min at pH 7.5); Vibrio furnissii [Keyhani 1996]
- 65 °C (for 15 min at pH 7.0, rapid inactivation); Brassica oleracea [Chang 1998]
- 65 °C (over 50% of activity remains after 30 min); Trichoderma harzianum [Koga 1991]
- 65 °C (stable for 24 h, about 20% loss of activity after 48 h); Saccharolobus solfataricus [Ferrara 2014]
- 70 °C (95% of activity are lost after 2 min); Phycomyces blakesleeanus [Cohen 1986]
- 70 °C (pH 5.5, 1 h, 95% loss of activity); Aeromonas sp. [Lien 2007]
- 70 °C (pH 5.5, 10 min, exochitinase, 50% loss of activity); Aspergillus sp. [Rattanakit 2007]
- 80 °C (60 min, less than 50% loss of activity, Chi-I); Salinivibrio costicola [Aunpad 2007]
- 80 °C (completely inactivated at 80°C and above); Rhipicephalus microplus [Del Pino 1999]
- 80 °C (retains 28% of activity after 10 min); Geobacillus stearothermophilus [Sakai 1994]
- 85 °C (about 45% loss of activity after 8 h, about 60% loss of activity after 24 h); Saccharolobus solfataricus [Ferrara 2014]
- 90 °C (complete inactivation after 10 min); Geobacillus stearothermophilus [Sakai 1994]

Enzyme: EC 3.2.1.52: beta-N-acetylhexosaminidase.

References:
[Wheeler 1982] Wheeler, P.R.; Bharadwaj, V.P.; Gregory, D. N-Acetyl-beta-glucosaminidase, beta-glucuronidase and acid phosphatase in Mycobacterium leprae (1982), J. Gen. Microbiol., 128, 1063-1071.
[Nakagawa 1988] Nakagawa, H.; Enomoto, N.; Asakawa, M.; Uda, Y. Purification and characterization of alpha-mannosidase and beta-N-acetylhexosaminidase from watermelon fruit (1988), Agric. Biol. Chem., 52, 2223-2230.
[Sone 1978] Sone, Y.; Misaki, A. Purification and characterization of beta-D-mannosidase and beta-N-acetyl-D-hexosaminidase of Tremella fuciformis (1978), J. Biochem., 83, 1135-1144.
[Izumi 1983] Izumi, T.; Suzuki, K. Neutral beta-N-acetylhexosaminidases of rat brain. Purification and enzymatic and immunological characterization (1983), J. Biol. Chem., 258, 6991-6999.
[Ohtakara 1988] Ohtakara, A. Chitinase and beta-N-acetylhexosaminidase from Pycnoporus cinnabarinus (1988), Methods Enzymol., 161, 462-470.
[Mommsen 1980] Mommsen, T.P. Chitinase and beta-N-acetylglucosaminidase from the digestive fluid of the spider, Cupiennius salei (1980), Biochim. Biophys. Acta, 612, 361-372.
[Kinoshita 1988] Kinoshita, K.; Taniguchi, N.; Makita, A.; Narita, M.; Oikawa, K. Purification and characterization of beta-N-acetylhexosaminidase I from human placenta (1988), J. Biochem., 104, 827-831.
[Harley 1987] Harley, S.M.; Beevers, L. Isozymes of beta-N-acetylhexosaminidase from pea seeds (Pisum sativum L.) (1987), Plant Physiol., 85, 1118-1122.
[Yamamoto 1986] Yamamoto, K.; Tsuji, Y.; Matsushita, S.; Kumagai, H.; Tochikura, T. Purification and properties of beta-N-acetylhexosaminidase from Mucor fragilis grown in bovine blood (1986), Appl. Environ. Microbiol., 51, 1019-1023.
[Yamamoto 1985] Yamamoto, K.; Lee, K.M.; Kumagai, H.; Tochikura, T. Purification and characterization of beta-N-acetylhexosaminidase from Penicillium oxalicum (1985), Agric. Biol. Chem., 49, 611-619.
[Uda 1983] Uda, Y.; Itoh, T. Purification and characterization of beta-N-acetylhexosaminidase from the ascidian, Halocynthia roretzi (1983), J. Biochem., 93, 847-855.
[Shigeta 1982] Shigeta, S.; Matsuda, A.; Oka, S. Purification and characterization of a beta-N-acetylhexosaminidase of sea-squirt (1982), J. Biochem., 92, 163-172.
[Ohtakara 1981] Ohtakara, A.; Yoshida, M.; Murakami, M.; Izumi, T. Purification and characterization of beta-N-acetylhexosaminidase from Pycnoporus cinnabarinus (1981), Agric. Biol. Chem., 45, 239-247.
[Farooqui 1980] Farooqui, A.A.; Srivastava, P.N. Isolation of beta-N-acetylhexosaminidase from rabbit semen and its role in fertilization (1980), Biochem. J., 191, 827-834.
[Potier 1979] Potier, M.; Teitelbaum, J.; Melancon, S.B.; Dallaire, L. Purification and some properties of liver and brain beta-N-acetyl-hexosaminidase S (1979), Biochim. Biophys. Acta, 566, 80-87.
[Eriquez 1979] Eriquez, L.A.; Pisano, M.A. Purification and characterization of an extracellular beta-N-acetylhexosaminidase from Paecilomyces persicinus (1979), J. Bacteriol., 137, 620-626.
[Mian 1979] Mian, N.; Herries, D.G.; Cowen, D.M.; Batte, E.A. The multiple forms and kinetic properties of the N-acetyl-beta-D-hexosaminidases from colonic tumours and mucosa of rats treated with 1,2-dimethylhydrazine (1979), Biochem. J., 177, 319-330.
[Calvo 1978] Calvo, P.; Reglero, A.; Cabezas, J.A. Purification and properties of beta-N-acetylhexosaminidase from the mollusc Helicella ericetorum Muller (1978), Biochem. J., 175, 743-750.
[Sarber 1978] Sarber, R.L.; Distler, J.J.; Jourdian, G.W. beta-N-Acetylhexosaminidase from bovine testes (1978), Methods Enzymol., 50, 520-523.
[Bouquelet 1978] Bouquelet, S.; Spik, G. Properties of four molecular forms of N-acetyl-beta-D-hexosaminidase isolated from germinating seeds of fenugreek (Trigonella foenum graecum) (1978), Eur. J. Biochem., 84, 551-559.
[Dawson 1973] Dawson, G.; Propper, R.L.; Dorfman, A. Partial purification of beta-N-acetylhexosaminidase A by affinity chromatography (1973), Biochem. Biophys. Res. Commun., 54, 1102-1110.
[Del Pino 1999] Del Pino, F.B.; Brandelli, A.; Termignoni, C.; Gonzales, J.C.; Henriques, J.A.P.; Dewes, H. Purification and characterization of beta-N-acetylhexosaminidase from bovine tick Boophilus microplus (Ixodide) larvae (1999), Comp. Biochem. Physiol. B, 123, 193-200.
[Koga 1991] Koga, K.; Iwamoto, Y.; Sakamoto, H.; Hatano, K.; Sano, M.; Kato, I. Purification and characterization of beta-N-acetylhexosaminidase from Trichoderma harzianum (1991), Agric. Biol. Chem., 55, 2817-2823.
[Mark 1998] Mark, B.L.; Wasney, G.A.; Salo, T.J.S.; Khan, A.M.; Cao, Z.; Robbins, P.W.; James, M.N.G.; Triggs-Raine, B.L. Structural and functional characterization of Streptomyces plicatus beta-N-acetylhexosaminidase by comparative molecular modeling and site-directed mutagenesis (1998), J. Biol. Chem., 273, 19618-19624.
[Keyhani 1996] Keyhani, N.O.; Roseman, S. The chitin catabolic cascade in the marine bacterium Vibrio furnissii: Molecular cloning, isolation, and characterization of a periplasmic beta-N-acetylhexosaminidase (1996), J. Biol. Chem., 271, 33425-33432.
[Garcia-Alonso 1990] Garcia-Alonso, J.; Reglero, A.; Cabezas, J.A. Purification and properties of beta-N-acetylhexosaminidase A from pig brain (1990), Int. J. Biochem., 22, 645-651.
[Chang 1998] Chang, C.T.; Young, F.P.; Chang, M.H.; Sung, H.Y. Purification and properties of beta-N-acetylhexosaminidase from cabbage (1998), Biochem. Mol. Biol. Int., 45, 371-380.
[Prence 1996] Prence, E.M.; Zalewski, I.; Natowicz, M.R. Unusual thermolability properties of beta-hexosaminidase: Studies of enzyme from cultured cells and clinical implications (1996), Am. J. Med. Genet., 65, 320-324.
[Geimba 1998] Geimba, M.P.; Riffel, A.; Brandelli, A. Purification and characterization of beta-N-acetylhexosaminidase from the phytopathogenic fungus Bipolaris sorokiniana (1998), J. Appl. Microbiol., 85, 708-714.
[Sakai 1993] Sakai, T.; Nakanishi, Y.; Kato, I. Purification and characterization of beta-N-acetyl-D-hexosaminidase from the mid-gut gland of scallop (Patinopecten yessoensis) (1993), Biosci. Biotechnol. Biochem., 57, 965-968.
[Sakai 1994] Sakai, K.; Narihara, M.; Kasama, Y.; Wakayama, M.; Moriguchi, M. Purification and characterization of thermostable beta-N-acetylhexosaminidase of Bacillus stearothermophilus CH-4 isolated from chitin-containing compost (1994), Appl. Environ. Microbiol., 60, 2911-2915.
[Koga 1996] Koga, D.; Hoshika, H.; Matsushita, M.; Tanaka, A.; Ide, A.; Kono, M. Purification and characterization of beta-N-acetylhexosaminidase from the liver of a prawn, Penaeus japonicus (1996), Biosci. Biotechnol. Biochem., 60, 194-199.
[Den Tandt 1991] Den Tandt, W.R.; Scharpe, S. Characteristics of hexosaminidase A in homogenates of white blood cells using methylumbelliferyl-N-acetyl-beta-D-glucosaminide-6-sulphate as substrate (1991), Clin. Chim. Acta, 199, 231-236.
[Prence 1993] Prence, E.M.; Natowicz, M.R.; Zalewski, I. Unusual thermolability properties of leukocyte beta-hexosaminidase: Implications in screening for carriers of Tay-Sachs disease (1993), Clin. Chem., 39, 1811-1814.
[Iwamoto 1987] Iwamoto, T.; Okiura, T.; Sasaki, T.; Inaoka, M. Kinds of glycosidase and properties of beta-N-acetylglucosaminidase bound to mycelia of Streptomyces sp. (1987), J. Ferment. Technol., 65, 593-596.
[Koga 1987] Koga, D.; Shimazaki, C.; Yamamoto, K.; Inoue, K.; Kimura, S.; Ide, A. beta-N-Acetyl-D-glucosaminidases from integument of the silkworm, Bombyx mori: Comparative biochemistry with the pupal alimentary canal enzyme (1987), Agric. Biol. Chem., 51, 1679-1681.
[Koga 1986] Koga, D.; Nakashima, M.; Matsukara, T.; Kimura, S.; Ide, A. Purification and properties of beta-N-acetyl-D-glucosaminidase from alimentary canal of the silkworm, Bombyx mori (1986), Agric. Biol. Chem., 50, 2357-2368.
[Cohen 1986] Cohen, R.J. beta-N-Acetylglucosaminidase from Phycomyces blakesleeanus (1986), Plant Sci., 43, 93-101.
[Bedi 1984] Bedi, G.S.; Shah, R.H.; Bahl, O.P. Studies on Turbatrix aceti beta-N-acetylglucosaminidase. 1.Purification and physicochemical characterization (1984), Arch. Biochem. Biophys., 233, 237-250.
[Devery 1984] Devery, R.; Collins, P.; Johnson, A.; Watson, G. Purification of pig gastric-mucosal N-acetyl-beta-D-glucosaminidase (1984), Biochem. Soc. Trans., 12, 460.
[Khar 1977] Khar, A.; Anand, S.R. Studies on the glycosidases of semen. Purification and properties of beta-N-acetylglucosaminidase from bull sperm (1977), Biochim. Biophys. Acta, 483, 141-151.
[Jain 1977] Jain, R.S.; Binder, R.L.; Walz, C.; Buck, C.A.; Warren, L. Purification of beta-N-acetyl-D-glucosaminidase of the horseshoe crab by affinity chromatography (1977), J. Chromatogr., 136, 141-146.
[Dimond 1974] Dimond, R.L.; Loomis, W.F. Vegetative isozyme of N-acetylglucosaminidase in Dictyostelium discoideum (1974), J. Biol. Chem., 249, 5628-5632.
[Berkeley 1973] Berkeley, R.C.W.; Brewer, S.J.; Ortiz, J.M.; Gillespie, J.B. An exo-beta-N-acetylglucosaminidase from Bacillus subtilis B. Characterization (1973), Biochim. Biophys. Acta, 309, 157-168.
[Reyes 1973] Reyes, F.; Byrde, R.J. Partial purification and properties of a beta-N-acetylglucosaminidase from the fungus Sclerotina fructigena (1973), Biochem. J., 131, 381-388.
[Verpoorte 1972] Verpoorte, J.A. Purification of two beta-N-acetyl-D-glucosaminidases from beef spleen (1972), J. Biol. Chem., 247, 4787-4793.
[Stirling 1972] Stirling, J.L. Separation and characterization of N-acetyl-beta-glucosaminidases A and P from maternal serum (1972), Biochim. Biophys. Acta, 271, 154-162.
[Mitchell 1976] Mitchell, E.D.; Houston, C.W.; Latimer, S.B. Purification and properties of a beta-N-acteylaminoglucohydrolase from malted barley (1976), Phytochemistry, 15, 1869-1871.
[Trimble 1982] Trimble, R.B.; Tarentino, A.L.; Evans Aumick, G.; Maley, F. endo-beta-N-Acetylglucosaminidase L from Streptomyces plicatus (1982), Methods Enzymol., 83, 603-610.
[Woollen 1961] Woollen, J.W.; Heymorth, R.; Walker, P.G. Studies on glucosaminidases. 3. Testicular N-acetyl-beta-D-glucosaminidase and N-acetyl-beta-D-galactosaminidase (1961), Biochem. J., 78, 111-116.
[Lisboa De Marco 2004] Lisboa De Marco, J.; Valadares-Inglis, M.C.; Felix, C.R. Purification and characterization of an N-acetylglucosaminidase produced by a Trichoderma harzianum strain which controls Crinipellis perniciosa (2004), Appl. Microbiol. Biotechnol., 64, 70-75.
[Taylor 2002] Taylor, G.; Jabaji-Hare, S.; Charest, P.M.; Khan, W. Purification and characterization of an extracellular exochitinase, beta-N-acetylhexosaminidase, from the fungal mycoparasite Stachybotrys elegans (2002), Can. J. Microbiol., 48, 311-319.
[Sanon 2001] Sanon, A.; Lawrence, F.; Bories, C.; Loiseau, P.M. Purification of N-acetyl-beta-D-hexosaminidase from Trichomonas vaginalis (2001), Exp. Parasitol., 97, 169-172.
[Kurakake 2003] Kurakake, M.; Goto, T.; Ashiki, K.; Suenaga, Y.; Komaki, T. Synthesis of new glycosides by transglycosylation of N-acetylhexosaminidase from Serratia marcescens YS-1 (2003), J. Agric. Food Chem., 51, 1701-1705.
[Jin 2002] Jin, Y.L.; Jo, Y.Y.; Kim, K.Y.; Shim, J.H.; Kim, Y.W.; Park, R.D. Purification and characterization of beta-N-acetylhexosaminidase from rice seeds (2002), J. Biochem. Mol. Biol., 35, 313-319.
[Oikawa 2003] Oikawa, A.; Itoh, E.; Ishihara, A.; Iwamura, H. Purification and characterization of beta-N-acetylhexosaminidase from maize seedlings (2003), J. Plant Physiol., 160, 991-999.
[Martinez 2000] Martinez, M.L.; Martelotto, L.; Cabada, M.O. Purification and biological characterization of N-acetyl-beta-D-glucosaminidase from Bufo arenarum spermatozoa (2000), Mol. Reprod. Dev., 57, 194-203.
[Jagadeesh 2002] Jagadeesh, B.H.; Prabha, T.N. beta-Hexosaminidase, an enzyme from ripening bell capsicum (Capsicum annuum var variata) (2002), Phytochemistry, 61, 295-300.
[Mayer 2006] Mayer, C.; Vocadlo, D.J.; Mah, M.; Rupitz, K.; Stoll, D.; Warren, R.A.; Withers, S.G. Characterization of a beta-N-acetylhexosaminidase and a beta-N-acetylglucosaminidase/beta-glucosidase from Cellulomonas fimi (2006), FEBS J., 273, 2929-2941.
[Bruce 2006] Bruce, A.F.; Gounaris, K. Characterisation of a secreted N-acetyl-beta-hexosaminidase from Trichinella spiralis (2006), Mol. Biochem. Parasitol., 145, 84-93.
[Aunpad 2007] Aunpad, R.; Rice, D.W.; Sedelnikova, S.; Panbangred, W. Biochemical characterisation of two forms of halo- and thermo-tolerant chitinase C of Salinivibrio costicola expressed in Escherichia coli (2007), Ann. Microbiol., 57, 249-257.
[Lien 2007] Lien, T.S.; Yu, S.T.; Wu, S.T.; Too, J.R. Induction and purification of a thermophilic chitinase produced by Aeromonas sp. DYU-Too7 using glucosamine (2007), Biotechnol. Bioprocess Eng., 12, 610-617.
[Jagadeesh 2006] Jagadeesh, B.H.; Prabha, T.N.; Srinivasan, K. Multiple forms of beta-hexosaminidase in ripening tomato (Lycopersicum esculentum L.) (2006), Indian J. Plant Physiol., 11, 13-19.
[Rattanakit 2007] Rattanakit, N.; Yano, S.; Plikomol, A.; Wakayama, M.; Tachiki, T. Purification of Aspergillus sp. S1-13 chitinases and their role in saccharification of chitin in mash of solid-state culture with shellfish waste (2007), J. Biosci. Bioeng., 103, 535-541.
[Scaffidi 2007] Scaffidi, A.; Stubbs, K.A.; Dennis, R.J.; Taylor, E.J.; Davies, G.J.; Vocadlo, D.J.; Stick, R.V. A 1-acetamido derivative of 6-epi-valienamine: an inhibitor of a diverse group of beta-N-acetylglucosaminidases (2007), Org. Biomol. Chem., 5, 3013-3019.
[Souza 2008] Souza, D.S.; Grossi-de-Sa, M.F.; Silva, L.P.; Franco, O.L.; Gomes-Junior, J.E.; Oliveira, G.R.; Rocha, T.L.; Magalhaes, C.P.; Marra, B.M.; Grossi-de-Sa, M.; Romano, E.; de Sa, C.M.; Kombrink, E.; Jimenez, A.V.; Abreu, L.R. Identification of a novel beta-N-acetylhexosaminidase (Pcb-NAHA1) from marine Zoanthid Palythoa caribaeorum (Cnidaria, Anthozoa, Zoanthidea) (2008), Protein Expr. Purif., 58, 61-69.
[Yang 2008] Yang, Q.; Liu, T.; Liu, F.; Qu, M.; Qian, X. A novel beta-N-acetyl-D-hexosaminidase from the insect Ostrinia furnacalis (Guenee) (2008), FEBS J., 275, 5690-5702.
[Hogenkamp 2008] Hogenkamp, D.G.; Arakane, Y.; Kramer, K.J.; Muthukrishnan, S.; Beeman, R.W. Characterization and expression of the beta-N-acetylhexosaminidase gene family of Tribolium castaneum (2008), Insect Biochem. Mol. Biol., 38, 478-489.
[Gao 2001] Gao, Y.; Wells, L.; Comer, F.I.; Parker, G.J.; Hart, G.W. Dynamic O-glycosylation of nuclear and cytosolic proteins: cloning and characterization of a neutral, cytosolic beta-N-acetylglucosaminidase from human brain (2001), J. Biol. Chem., 276, 9838-9845.
[Choi 2009] Choi, K.H.; Seo, J.Y.; Park, K.M.; Park, C.S.; Cha, J. Characterization of glycosyl hydrolase family 3 beta-N-acetylglucosaminidases from Thermotoga maritima and Thermotoga neapolitana (2009), J. Biosci. Bioeng., 108, 455-459.
[Ryslava 2011] Ryslava, H.; Kalendova, A.; Doubnerova, V.; Skocdopol, P.; Kumar, V.; Kukacka, Z.; Pompach, P.; Vanek, O.; Slamova, K.; Bojarova, P.; Kulik, N.; Ettrich, R.; Kren, V.; Bezouska, K. Enzymatic characterization and molecular modeling of an evolutionarily interesting fungal beta-N-acetylhexosaminidase (2011), FEBS J., 278, 2469-2484.
[Chen 2011] Chen, L.; Chung, Y.; Chang, Y.; Chang, C. Characterisation of a ?-N-acetylhexosaminidase from a commercial papaya latex preparation (2011), Food Chem., 124, 1404-1410.
[Ghosh 2011] Ghosh, S.; Meli, V.S.; Kumar, A.; Thakur, A.; Chakraborty, N.; Chakraborty, S.; Datta, A. The N-glycan processing enzymes alpha-mannosidase and beta-D-N-acetylhexosaminidase are involved in ripening-associated softening in the non-climacteric fruits of capsicum (2011), J. Exp. Bot., 62, 571-582.
[Ferrara 2014] Ferrara, M.C.; Cobucci-Ponzano, B.; Carpentieri, A.; Henrissat, B.; Rossi, M.; Amoresano, A.; Moracci, M. The identification and molecular characterization of the first archaeal bifunctional exo-beta-glucosidase/N-acetyl-beta-glucosaminidase demonstrate that family GH116 is made of three functionally distinct subfamilies (2014), Biochim. Biophys. Acta, 1840, 367-377.
[Nguyen 2012] Nguyen, H.A.; Nguyen, T.H.; K?en, V.; Eijsink, V.G.; Haltrich, D.; Peterbauer, C.K. Heterologous expression and characterization of an N-acetyl-beta-D-hexosaminidase from Lactococcus lactis ssp. lactis IL1403 (2012), J. Agric. Food Chem., 60, 3275-3281.
[Bojarova 2019] Bojarova, P.; Kulik, N.; Slamova, K.; Hubalek, M.; Kotik, M.; Cvacka, J.; Pelantova, H.; Kren, V. Selective beta-N-acetylhexosaminidase from Aspergillus versicolor-a tool for producing bioactive carbohydrates (2019), Appl. Microbiol. Biotechnol., 103, 1737-1753 .
[Jiang 2019] Jiang, S.; Jiang, H.; Zhou, Y.; Jiang, S.; Zhang, G. High-level expression of beta-N-acetylglucosaminidase BsNagZ in Pichia pastoris to obtain GlcNAc (2019), Bioprocess Biosyst. Eng., 42, 611-619 .
[Wang 2018] Wang, M.; Zhang, X.Y.; Guo, R.R.; Cai, Z.P.; Hu, X.C.; Chen, H.; Wei, S.; Voglmeir, J.; Liu, L. Cloning, purification and biochemical characterization of two beta-N-acetylhexosaminidases from the mucin-degrading gut bacterium Akkermansia muciniphila (2018), Carbohydr. Res., 457, 1-7 .
[Sun 2018] Sun, Y.; Zhang, J.; Xiang, J. Molecular characterization and function of beta-N-acetylglucosaminidase from ridgetail white prawn Exopalaemon carinicauda (2018), Gene, 648, 12-20 .
[Wang 2019] Wang, M.; Zheng, F.; Wang, T.; Lyu, Y.M.; Alteen, M.G.; Cai, Z.P.; Cui, Z.L.; Liu, L.; Voglmeir, J. Characterization of Stackebrandtia nassauensis GH 20 beta-hexosaminidase, a versatile biocatalyst for chitobiose degradation (2019), Int. J. Mol. Sci., 20, 1243 .
[Lv 2019] Lv, C.; Gu, T.; Xu, K.; Gu, J.; Li, L.; Liu, X.; Zhang, A.; Gao, S.; Li, W.; Zhao, G. Biochemical characterization of a beta-N-acetylhexosaminidase from Streptomyces alfalfae and its application in the production of N-acetyl-D-glucosamine (2019), J. Biosci. Bioeng., 128, 135-141 .
[Kurakake 2018] Kurakake, M.; Amai, Y.; Konishi, M.; Ikehira, K. Characteristics of an beta-N-acetylhexosaminidase from Bacillus sp. CH11, including its transglycosylation activity (2018), J. Food Sci., 83, 1208-1214 .